Caption: Infectious and environmental pathogens infect healthy cows, which are then treated with antimicrobials. The continuous antimicrobial pressure leads to the emergence of resistant bacterial populations and drug residues. These resistant bacteria and residual drugs then affect cows and the farm environment through different pathways. Created with BioGDP.com; reproduced with permission
Paper: Virulence factors of bovine mastitis pathogens: distribution, pathogenesis, and emerging vaccines targeting virulence factors: a literature review. Hao Li, et al. Front Vet Sci. 2026 Jan 28;12(NA). PMC12892978, F1
Pathway figure: Infectious and environmental pathogens infect healthy cows, which are then treated with antimicrobials
